A human gene variant entry

Variations:
  mutations; OmimVar: 605942

Networks:
  Glycosaminoglycan biosynthesis (nt06029)

Diseases:
  Ehlers-Danlos syndrome musculocontractural type (H02246)

Name of this variant: DSE mutation
KEGG variant 29940v1, Homo sapiens
Type: Loss of function
Gene: DSE  dermatan sulfate epimerase

References:
  Muller T et al. Loss of dermatan sulfate epimerase (DSE) function results in musculocontractural Ehlers-Danlos syndrome. Hum Mol Genet 22:3761-72 (2013) PMID:23704329
